Candidate Homo sapiens genes, from OCR of the figure and alias matching: SLC7A2, GIT2, TRPV5, ZNF346, NPR1, ZFP36L1, ETF1, TFAP2C, TMEM37

Caption: Simple schematic of the crosstalk between SA and JA. Arrows, positive regulation; inhibition lines, negative regulation; black lines, SA signaling pathway; red lines, MYC branch of JA signaling pathway; blue lines, ERF branch of JA signaling pathway; green lines, synergistic interactions between SA and JA
Paper: Salicylic acid and jasmonic acid in plant immunity. Pingyu Zhang, et al. Hortic Res. 2025 Jul;12(7). PMC12058309, F3
Pathway figure: Simple schematic of the crosstalk between SA and JA
